Glycine N-methyltransferase (GNMT, UniProt Q14749)

Organism: Homo sapiens
EC: 2.1.1.20

Function
Catalyzes the methylation of glycine by using S-adenosylmethionine (AdoMet) to form N-methylglycine (sarcosine) with the concomitant production of S-adenosylhomocysteine (AdoHcy). Possible crucial role in the regulation of tissue concentration of AdoMet and of metabolism of methionine.

Reactions catalysed
Sarcosine + S-Adenosylhomocysteine <=> S-Adenosylmethionine + Glycine